Target: HYOU1
Organism: Homo sapiens
Identifier: Q9Y4L1
Protein name: Hypoxia up-regulated protein 1

Regulation collected from pathway and interaction resources:
- ATF6 (Cyclic AMP-dependent transcription factor ATF-6 alpha) induces transcription of HYOU1 [SIGNOR; PMID 20861013]
- FOXO1 (Forkhead box protein O1) induces transcription of HYOU1 [ExTRI, NTNU.Curated, TRRUST, DoRothEA confidence D; PMID 21296878]
- MYC (Myc proto-oncogene protein) regulates transcription of HYOU1 [HTRIdb; PMID 18414489]
- SIRT1 (NAD-dependent protein deacetylase sirtuin-1) induces transcription of HYOU1 [SIGNOR, TRRUST; PMID 22564731]
- Binding partners, no direction known: HSPA5 [HINT, IntAct; PMID 26496610, 33961781, 30021884]

Intercellular roles and location: ecm, extracellular, intracellular